Pathway figure: Protection of Nrf2 against arsenite-induced oxidative damage is regulated by the cyclic guanosine monophosphate-protein kinase G signaling pathway
Paper: Protection of Nrf2 against arsenite-induced oxidative damage is regulated by the cyclic guanosine monophosphate-protein kinase G signaling pathway. Chengzhi Chen, et al. Environ Toxicol. ;32(8):2004-2020. PMC5403658, F8

Caption: Arsenite induces oxidative damage while it activates cGMP-PKG signaling pathway by increasing cellular level of cGMP and PKG in HBE cells. This in turn increases the level of Nrf2 which subsequently increases cellular level of GSH and SOD activity, thereby reducing the elevated level of ROS induced by arsenite. This then significantly reduces oxidative DNA damage, chromosomal breakage and lipid peroxidation induced by arsenite.
